Selenocysteinyl-tRNA(Sec) biosynthesis in Sulfurimonas denitrificans (strain ATCC 33889 / DSM 1251) (Thiomicrospira denitrificans (strain ATCC 33889 / DSM 1251))

Class: Aminoacyl-tRNA biosynthesis

Sub-pathway: L-seryl-tRNA(Sec) from L-serine and tRNA(Sec)
Step 1 of 1: Serine--tRNA ligase, gene serS (Suden_1667), UniProt Q30PY7, EC 6.1.1.11
  tRNA(Ser) + L-serine + ATP = L-seryl-tRNA(Ser) + AMP + diphosphate + H(+) [RHEA:12292]
  tRNA(Sec) + L-serine + ATP = L-seryl-tRNA(Sec) + AMP + diphosphate + H(+) [RHEA:42580]
  Location: Cytoplasm
  Evidence for the pathway: by sequence model

Sub-pathway: selenocysteinyl-tRNA(Sec) from L-seryl-tRNA(Sec) (bacterial route)
Step 1 of 1: L-seryl-tRNA(Sec) selenium transferase, gene selA (Suden_0831), UniProt Q30SC1, EC 2.9.1.1
  L-seryl-tRNA(Sec) + selenophosphate + H(+) = L-selenocysteinyl-tRNA(Sec) + phosphate [RHEA:22728]
  Cofactors: pyridoxal 5'-phosphate
  Location: Cytoplasm
  Evidence for the pathway: by sequence model
